Organism: Homo sapiens
Source: CORUM
Cell line: HEK293
Purification: coimmunoprecipitation
Reference: PMID 11734542

Subunits (2):
- EYA1 (EYA transcriptional coactivator and phosphatase 1): Eyes absent homolog 1
- SIX2 (SIX homeobox 2): Homeobox protein SIX2

Complex: EYA1-SIX2 complex
Eya-Six may form a complex to regulate nephron progenitor cell development before metanephric specification and are critical mesenchymal factors for inducing nephric duct development (PMID:25903664)
Functions: regulation of neuron differentiation; nephron development
